SynGO synapse annotation of Ctnnd2
Organism: Rattus norvegicus
Type: Gene Ontology causal activity model
Rationale: The paper demonstrates that an abundant signal for catenin delta can be detected in purified PSD fractions from rat brain using WB (Fig 1b). Figure 3 shows that delta-Catenin interacts with glutamate receptor complexes in brain. A WB signal for delta-Catenin can be found in IP fractions of PSD95, MgluR1alpha and NR2A (3A). The receptors can be detected in a delta-catenin IP sample (3B-D). 21/8/2017 Pim - Via PMID:9971746 the annotated gene was traced to rat CTNND2 (compared peptide sequences shown in Fig.1 PEPAPPPPPPP and KKKKKKK). Experimental description: For the fractionation of PSD, rat brain homogenates were produced and the crude synaptosomes P2 was isolated as described

Annotated activities:
1. activity of Ctnnd2 [PMID 12453475]
   occurs in: postsynaptic density (part of brain) [PMID 12453475]

Gene products: Ctnnd2